Cpeb4: innate immunity interactions
Curated in InnateDB. Organism: Mus musculus.

- Cpeb4 interacts with Ppp2ca (physical association). pull down, fibroblast, embryonic fibroblast cell line, PMID 17163575